Acetylcholine
organism not stated, Comparative Toxicogenomics Database, MeSH D000109

Acetylcholine results in increased activity of protein:
- CHRNA7 (PMID 9397513)

Interactions in context:
- ACHE protein affects the abundance of Acetylcholine (PMID 22240983)
- ACHE protein results in increased metabolism of Acetylcholine (PMID 20433814)
- [Organophosphorus Compounds binds to and results in decreased activity of ACHE protein] which results in increased abundance of Acetylcholine (PMID 20433814)
- [Organophosphorus Compounds results in decreased activity of ACHE protein] which results in increased abundance of Acetylcholine (PMID 21948870, 22960624)
- [Pesticides results in decreased activity of ACHE protein] which results in increased abundance of Acetylcholine (PMID 21948870)
- [Soman results in decreased activity of ACHE protein] which results in increased abundance of Acetylcholine (PMID 19281266)
- BCHE protein results in increased hydrolysis of Acetylcholine (PMID 20122907)
- Acetylcholine results in increased activity of [CHRM3 protein co-treated with TRPV1 protein] (PMID 18826653)
- capsazepine inhibits the reaction [Acetylcholine results in increased activity of [CHRM3 protein co-treated with TRPV1 protein]] (PMID 18826653)
- Acetylcholine results in increased activity of [CHRNA3 protein binds to CHRNB2 protein] (PMID 7891159)
- Acetylcholine results in increased activity of [CHRNA3 protein binds to CHRNB4 protein] (PMID 7891159)
- Flufenamic Acid inhibits the reaction [Acetylcholine results in increased activity of [CHRNA3 protein binds to CHRNB2 protein]] (PMID 7891159)
- Flufenamic Acid promotes the reaction [Acetylcholine results in increased activity of [CHRNA3 protein binds to CHRNB4 protein]] (PMID 7891159)
- Flufenamic Acid promotes the reaction [Magnesium inhibits the reaction [Acetylcholine results in increased activity of [CHRNA3 protein binds to CHRNB4 protein]]] (PMID 7891159)
- Magnesium promotes the reaction [Acetylcholine results in increased activity of [CHRNA3 protein binds to CHRNB4 protein]] (PMID 7891159)
- Niflumic Acid inhibits the reaction [Acetylcholine results in increased activity of [CHRNA3 protein binds to CHRNB2 protein]] (PMID 7891159)
- Niflumic Acid promotes the reaction [Acetylcholine results in increased activity of [CHRNA3 protein binds to CHRNB4 protein]] (PMID 7891159)
- Acetylcholine results in increased activity of [CHRNA4 protein co-treated with CHRNB2 protein] (PMID 9397513)
- TNF protein results in decreased activity of Acetylcholine (PMID 7598686)
- TRH protein results in increased susceptibility to Acetylcholine (PMID 416961)

Effects on cell and tissue processes:
- Pentoxifylline promotes the reaction [TNF protein inhibits the reaction [Acetylcholine results in increased monoatomic ion transport]], in Cell Line, Tumor (PMID 7598686)
- TNF protein inhibits the reaction [Acetylcholine results in increased monoatomic ion transport], in Cell Line, Tumor (PMID 7598686)
- SOD1 protein promotes the reaction [Acetylcholine results in decreased regulation of blood pressure], in Arteries (PMID 9024144)
- Acetylcholine promotes the reaction [Nitric Oxide results in increased vasodilation], in Coronary Vessels (PMID 11129411)
- Acetylcholine results in increased vasodilation, in Gastric Mucosa, Arterioles (PMID 1590437)
- Acetylcholine results in increased vasodilation, in Mesenteric Artery, Superior (PMID 7498971)
- AGT protein inhibits the reaction [Acetylcholine results in increased vasodilation], in Blood Vessels (PMID 9024144)
- SOD1 protein promotes the reaction [Acetylcholine results in increased vasodilation], in Blood Vessels (PMID 9024144)
